Biosynthesis of kawaguchipeptin A in Microcystis aeruginosa NIES-88

Organism: Microcystis aeruginosa NIES-88 (NCBI taxon 449441)
Biosynthetic class: ribosomal, RiPP
Locus: JXYX01000010.1, positions 99832-105011
Annotation: completeness unknown, quality questionable.

Compounds
kawaguchipeptin A: C68H92N16O18, 1420.6776 Da; SMILES [H][C@](C)(O)[C@]1([H])NC(=O)[C@]([H])(CO)NC(=O)[C@@H]2C[C@@]3(CC=C(C)C)C4=C(N[C@@]3([H])N2C(=O)[C@]([H])(CC(N)=O)NC(=O)[C@]([H])(CC(N)=O)NC(=O)[C@]([H])(CC(O)=O)NC(=O)CNC(=O)[C@]([H])(CC(N)=O)NC(=O)[C@@]([H])(CC(C)C)NC(=O)[C@@H]2C[C@@]3(CC=C(C)C)C5=CC=CC=C5N[C@@]3([H])N2C(=O)[C@]2([H])CCCN2C1=O)C=CC=C4; structure evidence: NMR [doi:10.1021/np970146k]; database ids npatlas:NPA07478

Genes, in cluster order
kgpG (OA58_19035, KXS89937.1; 672 aa, - strand): cyanobactin S8 peptidase. predicted role: biosynthetic; domains Peptidase_S8, cyanobactin_synth
kgpF (OA58_19040, KXS89935.1; 290 aa, - strand): tryptophan prenyltransferase
kgpE (OA58_19045, KXS89845.1; 87 aa, - strand): kawaguchipeptin precursor peptide
OA58_19050 (KXS89846.1; 66 aa, - strand): hypothetical protein
kgpC (OA58_19052, KXS89936.1; 52 aa, - strand): kawaguchipeptin biosynthesis protein
kgpB (OA58_19055, KXS89847.1; 78 aa, - strand): kawaguchipeptin biosynthesis protein. predicted role: biosynthetic, additional; domains triceptide_precursor

References: PMID 26846478, doi:10.1021/np970146k